MNXR101542: Omega-6 desaturase (18:1(9Z)/16:2(7Z,10Z)) (MGDG)

Reaction: Monogalactosyldiacylglycerol (1-(9Z)-octadecenoyl,2-(7Z)-hexadecenoyl, 18:1(9Z)/16:1(7Z)) (MNXM147156) + an oxidized ferredoxin [iron-sulfur] cluster (MNXM178) + O2 (MNXM735438) + 4 NADPH (MNXM738702) = Monogalactosyldiacylglycerol (1-(9Z)-octadecenoyl,2-(7Z,10Z)-hexadecadienoyl, 18:1(9Z)/16:2(7Z,10Z)) (MNXM147157) + a reduced ferredoxin [iron-sulfur] cluster (MNXM169) + 4 NADP(+) (MNXM5) + 2 H2O (WATER)
Not balanced or not checked.
Compounds:
- Monogalactosyldiacylglycerol (1-(9Z)-octadecenoyl,2-(7Z)-hexadecenoyl, 18:1(9Z)/16:1(7Z)) (MNXM147156; biggM:mgdg1819Z1617Z)
- an oxidized ferredoxin [iron-sulfur] cluster (MNXM178; metacycM:Oxidized-ferredoxins), Fe2S2*8, charge 2, SMILES [*][*][Fe+3]1([*][*])[S-2][Fe+3]([*][*])([*][*])[S-2]1
- O2 (MNXM735438; chebi:15379), O2, charge 0, SMILES O=O
- NADPH (MNXM738702; chebi:57783), C21H26N7O17P3, charge -4, SMILES NC(=O)C1=CN([C@@H]2O[C@H](COP(=O)([O-])OP(=O)([O-])OC[C@H]3O[C@@H](N4C=NC5=C4N=CN=C5N)[C@H](OP(=O)([O-])[O-])[C@@H]3O)[C@@H](O)[C@H]2O)C=CC1
- Monogalactosyldiacylglycerol (1-(9Z)-octadecenoyl,2-(7Z,10Z)-hexadecadienoyl, 18:1(9Z)/16:2(7Z,10Z)) (MNXM147157; biggM:mgdg1819Z1627Z10Z)
- a reduced ferredoxin [iron-sulfur] cluster (MNXM169; metacycM:Reduced-ferredoxins), Fe2S2*8, charge 1, SMILES [*][*][Fe+2]1([*][*])[S-2][Fe+3]([*][*])([*][*])[S-2]1
- NADP(+) (MNXM5; chebi:58349), C21H25N7O17P3, charge -3, SMILES NC(=O)C1=CC=C[N+]([C@@H]2O[C@H](COP(=O)([O-])OP(=O)([O-])OC[C@H]3O[C@@H](N4C=NC5=C4N=CN=C5N)[C@H](OP(=O)([O-])[O-])[C@@H]3O)[C@@H](O)[C@H]2O)=C1
- H2O (WATER; mnx:WATER), H2O, charge 0, SMILES [H]O[H]

The same reaction in each source database:
- BiGG MGDGW6DS1819Z1627Z10Z (Omega-6 desaturase (18:1(9Z)/16:2(7Z,10Z)) (MGDG)): Reduced ferredoxin + 2 H2O H2O + Monogalactosyldiacylglycerol (1-(9Z)-octadecenoyl,2-(7Z,10Z)-hexadecadienoyl, 18:1(9Z)/16:2(7Z,10Z)) + 4 Nicotinamide adenine dinucleotide phosphate = Oxidized ferredoxin + Monogalactosyldiacylglycerol (1-(9Z)-octadecenoyl,2-(7Z)-hexadecenoyl, 18:1(9Z)/16:1(7Z)) + 4 Nicotinamide adenine dinucleotide phosphate - reduced + O2 O2
- ModelSEED rxn34987 (omega-6 desaturase (18:1(9Z)/16:2(7Z,10Z)) (MGDG); R_MGDGW6DS1819Z1627Z10Z): 4 NADPH + O2 + Oxidizedferredoxin + Monogalactosyldiacylglycerol (1-(9Z)-octadecenoyl,2-(7Z)-hexadecenoyl, 18:1(9Z)/16:1(7Z)) = 2 H2O + 4 NADP + Reducedferredoxin + Monogalactosyldiacylglycerol (1-(9Z)-octadecenoyl,2-(7Z,10Z)-hexadecadienoyl, 18:1(9Z)/16:2(7Z,10Z))
